Pathway: AMP biosynthesis via de novo pathway
Organism: Shewanella denitrificans (strain OS217 / ATCC BAA-1090 / DSM 15013)

Class: Purine metabolism

Sub-pathway: AMP from IMP
Step 1 of 2: Adenylosuccinate synthetase, gene purA (Sden_0509), UniProt Q12RX5, EC 6.3.4.4
  IMP + L-aspartate + GTP = N(6)-(1,2-dicarboxyethyl)-AMP + GDP + phosphate + 2 H(+) [RHEA:15753]
  Cofactors: Mg(2+)
  Location: Cytoplasm
  Evidence for the pathway: by sequence model
